Reaction catalysed:
- benzyl cetraxate + H2O = cetraxate + benzyl alcohol + H(+)
Rhea reactions: benzyl cetraxate + H2O = cetraxate + benzyl alcohol + H(+) (RHEA:23460)

This is EC 3.1.1.70, cetraxate benzylesterase.
Class: Hydrolases (EC 3.-.-.-) > Acting on ester bonds (EC 3.1.-.-) > Carboxylic ester hydrolases (EC 3.1.1.-)
Comments:
- Acts on a number of benzyl esters of substituted phenyl propanoates, and on the benzyl esters of phenylalanine and tyrosine.
